MNXR121496: reaction in the MetaNetX namespace

Reaction: NADH (MNXM10) + 3-carboxy-8-(methylsulfanyl)-2-oxooctanoate (MNXM164247) + 3 H(+) (MNXM1) = 3-(5'-Methylthio)pentylmalic acid (MNXM5506) + NAD(+) (MNXM8)
Mass and charge balanced.
Compounds:
- NADH (MNXM10; chebi:57945), C21H27N7O14P2, charge -2, SMILES NC(=O)C1=CN([C@@H]2O[C@H](COP(=O)([O-])OP(=O)([O-])OC[C@H]3O[C@@H](N4C=NC5=C4N=CN=C5N)[C@H](O)[C@@H]3O)[C@@H](O)[C@H]2O)C=CC1
- 3-carboxy-8-(methylsulfanyl)-2-oxooctanoate (MNXM164247; metacycM:CPD-19489), C10H14O5S, charge -2, SMILES CSCCCCCC(C(=O)[O-])C(=O)C(=O)[O-]
- H(+) (MNXM1; mnx:PROTON), H, charge 1, SMILES [H+]
- 3-(5'-Methylthio)pentylmalic acid (MNXM5506; chebi:80970), C10H18O5S, charge 0, SMILES CSCCCCCC(C(=O)O)C(O)C(=O)O
- NAD(+) (MNXM8; chebi:57540), C21H26N7O14P2, charge -1, SMILES NC(=O)C1=CC=C[N+]([C@@H]2O[C@H](COP(=O)([O-])OP(=O)([O-])OC[C@H]3O[C@@H](N4C=NC5=C4N=CN=C5N)[C@H](O)[C@@H]3O)[C@@H](O)[C@H]2O)=C1

The same reaction in each source database:
- MetaCyc RXN-18204: 3-[(5'-methylsulfanyl)pentyl]malate + NAD+ <=> 3-carboxy-8-(methylsulfanyl)-2-oxooctanoate + NADH + H+
- ModelSEED rxn41999: NAD + 3-(5'-Methylthio)pentylmalate = NADH + H+ + 3-carboxy-8-(methylsulfanyl)-2-oxooctanoate
